Mitochondrial DNA Depletion Syndrome 8A
Organism: Homo sapiens
Source: DisGeNet, disease

Members (2):
RRM2B, TYMP